A KEGG ortholog group

Functional classification
- KEGG Orthology (KO) > Brite Hierarchies > Protein families: genetic information processing > Chromosome and associated proteins
- Chromosome and associated proteins > Eukaryotic type > Histone modification proteins > HDAC complexes > BRAF-HDAC complex

This ortholog is SWI/SNF-related matrix-associated actin-dependent regulator of chromatin subfamily E member 1-related.
KEGG ortholog K24650
Symbol: HMG20B

Genes in model organisms
- Homo sapiens (human): HMG20B
- Mus musculus (house mouse): Hmg20b
- Rattus norvegicus (rat): Hmg20b
- Danio rerio (zebrafish): hmg20b

References
- Wang C et al. Cloning a cDNA encoding an alternatively spliced protein of BRCA2-associated factor 35. Biochem Biophys Res Commun 295:129-35 (2002) doi:10.1016/s0006-291x(02)00624-1
